A compound

## Properties
- Formula: C10H14N5O7P
- Exact mass: 347.0631
- Mol weight: 347.22

Name of this compound: Adenosine 2'-phosphate
KEGG compound C00946
Also called: 2'-Adenylic acid; Adenosine-2'-monophosphate; AMP 2'-phosphate

## Cross-references
- CAS: 130-49-4
- PubChem: 4197
- ChEBI: 28223
- PDB-CCD: 2AM[PDBj]
- J-GLOBAL: J10.017J
